wnt3 (ZFIN:ZDB-GENE-081003-1)
GO-CAM causal activity model. Organism: Danio rerio.

Annotated activities:
- wnt3 acts causally upstream of or within cloaca development [mutant phenotype: PMID 26105184]
- wnt3 acts causally upstream of or within thalamus development [genetic interaction: PMID 22475147]